3-oxoadipate CoA-transferase
Rhea reaction RHEA:12048

Enzyme classification: EC 2.8.3.6, 3-oxoadipate CoA-transferase
Equation: 3-oxoadipate + succinyl-CoA = 3-oxoadipyl-CoA + succinate
Left side:
- 3-oxoadipate [3-oxoadipate(2−)]: CHEBI:15775; formula C6H6O5, charge -2; SMILES O=C([O-])CCC(=O)CC(=O)[O-]
- succinyl-CoA [succinyl-CoA(5−)]: CHEBI:57292; formula C25H35N7O19P3S, charge -5; SMILES CC(C)(COP(=O)([O-])OP(=O)([O-])OC[C@H]1O[C@@H](n2cnc3c(N)ncnc32)[C@H](O)[C@@H]1OP(=O)([O-])[O-])[C@@H](O)C(=O)NCCC(=O)NCCSC(=O)CCC(=O)[O-]
Right side:
- 3-oxoadipyl-CoA [3-oxoadipyl-CoA(5−)]: CHEBI:57348; formula C27H37N7O20P3S, charge -5; SMILES CC(C)(COP(=O)([O-])OP(=O)([O-])OC[C@H]1O[C@@H](n2cnc3c(N)ncnc32)[C@H](O)[C@@H]1OP(=O)([O-])[O-])[C@@H](O)C(=O)NCCC(=O)NCCSC(=O)CC(=O)CCC(=O)[O-]
- succinate [succinate(2−)]: CHEBI:30031; formula C4H4O4, charge -2; SMILES O=C([O-])CCC(=O)[O-]
Reaction SMILES (left to right): O=C([O-])CCC(=O)CC(=O)[O-].CC(C)(COP(=O)([O-])OP(=O)([O-])OC[C@H]1O[C@@H](N2C=NC3=C2N=CN=C3N)[C@H](O)[C@@H]1OP(=O)([O-])[O-])[C@@H](O)C(=O)NCCC(=O)NCCSC(=O)CCC(=O)[O-]>>CC(C)(COP(=O)([O-])OP(=O)([O-])OC[C@H]1O[C@@H](N2C=NC3=C2N=CN=C3N)[C@H](O)[C@@H]1OP(=O)([O-])[O-])[C@@H](O)C(=O)NCCC(=O)NCCSC(=O)CC(=O)CCC(=O)[O-].O=C([O-])CCC(=O)[O-]
Status: approved, chemically balanced.
Gene Ontology function: GO:0047569 3-oxoadipate CoA-transferase activity
Cross-references: MetaCyc 3-OXOADIPATE-COA-TRANSFERASE-RXN; KEGG R02990

Enzymes curated in Swiss-Prot (7 proteins, 4 organisms):
- Pseudomonas knackmussii (strain DSM 6978 / CCUG 54928 / LMG 23759 / B13): catJ, 3-oxoadipate CoA-transferase subunit B (Q8VPF2; experimental; PMID:11741862); catI, 3-oxoadipate CoA-transferase subunit A (Q8VPF3; experimental; PMID:11741862)
- Acinetobacter baylyi (strain ATCC 33305 / BD413 / ADP1): pcaI, 3-oxoadipate CoA-transferase subunit A (Q43973); pcaJ, 3-oxoadipate CoA-transferase subunit B (Q59091)
- Pseudomonas putida (Arthrobacter siderocapsulatus): pcaJ, 3-oxoadipate CoA-transferase subunit B (P0A102); pcaI, 3-oxoadipate CoA-transferase subunit A (Q01103)
- Pseudomonas putida (strain ATCC 47054 / DSM 6125 / CFBP 8728 / NCIMB 11950 / KT2440): pcaJ, 3-oxoadipate CoA-transferase subunit B (P0A101)

Literature: PMID:11741862
